Target: mitogen-activated protein kinase kinase kinase 2
Class: enzyme
Family: STE11 family
Genes: human MAP3K2; mouse Map3k2; rat Map3k2

Ligands:
URMC-099 (inhibitor, inhibition; pIC50 6.2; human; PMID 24044867)